Curated chemical-gene interactions, Comparative Toxicogenomics Database
Organism: Mus musculus

Effects on cell and tissue processes:
- the compound analog results in increased positive regulation of retinoic acid receptor signaling pathway, in Embryo, Mammalian, Fibroblasts, Cell Line (PMID 26820057)

Compound: Indazoles (MeSH D007191)
